Dichlobenil: biotransformation pathway (enviPath, EAWAG-BBD)

2,6-Dichlorobenzonitrile (dichlobenil) is an herbicide used primarily in non-agricultural areas. It is commercially available under names such as Prefix, Barrier, Casoron, Dyclomec and Norosac. Although dichlobenil does not readily leach to groundwater, it is quickly metabolized to 2,6-dichlorobenzamide (BAM). Due to high water solubility and low sorption affinity in soil ([http://www.ncbi.nlm.nih.gov/pubmed/11455813|Albrechtsen et al., 2001]), the very persistant BAM has been detected in groundwater samples at levels which exceed current regulations ([http://www.ncbi.nlm.nih.gov/pubmed/18970297|Porazzi et al., 2005]). The first step in the microbial degradation of dichlobenil in previously exposed soils involves hydrolysis of the nitrile group to the benzamide. Further hydrolysis of the amide to a carboxylate is found to be much slower. Reductive dechlorination occurs both prior to, and after amide hydrolysis resulting in ortho-chlorobenzoate ([http://www.ncbi.nlm.nih.gov/pubmed/17240021|Holtze et al., 2007]). This last compound has several known biodegradation pathways.